POLR1H
Organism: Homo sapiens
Identifier: Q9P1U0
Protein name: DNA-directed RNA polymerase I subunit RPA12

Regulation collected from pathway and interaction resources:
1. hsa-miR-26b* targets the mRNA of POLR1H [miRTarBase; PMID 31637871]
2. Binding partners, no direction known: ATXN2 [HPRD, SPIKE; PMID 16713569]; CIC [HPRD, SPIKE; PMID 16713569]; GFI1B [HPRD, SPIKE; PMID 16713569]; NONO [HPRD, SPIKE; PMID 16189514, 16713569]; POLR1B [HINT, SPIKE; PMID 33961781, 34671025, 34887565, 36271492, 16713569]; SACS [HPRD, SPIKE; PMID 16713569]

Intercellular roles and location: intracellular